MNXR120676: reaction in the MetaNetX namespace

Reaction: 5-Methoxy-6-methylbenzimidazole (MNXM1100474) = 5,6-dimethylbenzimidazole (MNXM1531)
Not balanced or not checked.
Compounds:
- 5-Methoxy-6-methylbenzimidazole (MNXM1100474; keggC:C22451), C9H10N2O, charge 0, SMILES COC1=CC2=C(C=C1C)NC=N2
- 5,6-dimethylbenzimidazole (MNXM1531; chebi:15890), C9H10N2, charge 0, SMILES CC1=C(C)C=C2NC=NC2=C1

The same reaction in each source database:
- KEGG R12856: 5-Methoxy-6-methylbenzimidazole <=> Dimethylbenzimidazole
- MetaCyc RXN-17125: 5-methoxy-6-methylbenzimidazole => 5,6-dimethylbenzimidazole
- ModelSEED rxn45158: 5-methoxy-6-methylbenzimidazole = Dimethylbenzimidazole
